Candidate Homo sapiens genes, from OCR of the figure and alias matching: ARF6, SRC, ARF1, CDH1, ARFRP1, GBF1
Candidate Mus musculus genes, from OCR of the figure and alias matching: Arf6, Src, Arf1, Cdh1, Arfrp1, ac, Gbf1

Caption: Figure 8. Signaling pathways of members of the Arf subfamily regulating membrane trafficking for the control of intestinal epithelial homeostasis. Cartoons depicting molecular mechanisms employed by the Arf subfamily (B) to control intestinal epithelial barrier integrity. Arrows indicate activation and lines with bars inhibition. Each color represents a separate pathway. Question marks indicate known outcomes by yet undefined mechanisms. For details see text.
Paper: Small GTPases of the Ras superfamily regulate intestinal epithelial homeostasis and barrier function via common and unique mechanisms. Alí Francisco Citalán-Madrid, et al. Tissue Barriers. 2013 Dec 1;1(5):e26938. PMC3942330, F8
Pathway figure: Small GTPases of the Ras superfamily regulate intestinal epithelial homeostasis and barrier function via common and unique mechanisms
